Organism: Homo sapiens
Category: Metabolite Pathway / Drug Action

Description:
Ebastine is an H1-antihistamine. H1-antihistamines interfere with the agonist action of histamine at the H1 receptor and are administered to attenuate inflammatory process in order to treat conditions such as allergic rhinitis, allergic conjunctivitis, and urticaria. H1-antihistamines act on H1 receptors in T-cells to inhibit the immune response, in blood vessels to constrict dilated blood vessels, and in smooth muscles of lungs and intestines to relax those muscles. H1-antihistamines interfere with the agonist action of histamine at the H1 receptor and are administered to attenuate inflammatory process in order to treat conditions such as allergic rhinitis, allergic conjunctivitis, and urticaria. H1-antihistamines act on H1 receptors in T-cells to inhibit the immune response, in blood vessels to constrict dilated blood vessels, and in smooth muscles of lungs and intestines to relax those muscles. Allergies causes blood vessel dilation which causes swelling (edema) and fluid leakage. Ebastine also inhibits the H1 histamine receptor on bronchiole smooth muscle myocytes. This normally activates the Gq signalling cascade which activates phospholipase C which catalyzes the production of Inositol 1,4,5-trisphosphate (IP3) and Diacylglycerol (DAG). Because of the inhibition, IP3 doesn't activate the release of calcium from the sarcoplasmic reticulum, and DAG doesn't activate the release of calcium into the cytosol of the endothelial cell. This causes a low concentration of calcium in the cytosol, and it, therefore, cannot bind to calmodulin.Calcium bound calmodulin is required for the activation of myosin light chain kinase. This prevents the phosphorylation of myosin light chain 3, causing an accumulation of myosin light chain 3. This causes muscle relaxation, opening up the bronchioles in the lungs, making breathing easier.

Proteins:
Protein kinase C alpha type (PRKCA, P17252); Myosin light chain kinase, smooth muscle (MYLK, Q15746); Histamine H1 receptor (HRH1, P35367); Voltage-dependent P/Q-type calcium channel subunit alpha-1A (CACNA1A, O00555); Voltage-dependent L-type calcium channel subunit beta-1 (CACNB1, Q02641); Voltage-dependent calcium channel subunit alpha-2/delta-2 (CACNA2D2, Q9NY47); Inositol 1,4,5-trisphosphate receptor type 1 (ITPR1, Q14643); Myosin light chain 3 (MYL3, P08590); Calmodulin-1 (CALM1, P0DP23); Phospholipase; Calmodulin; Kinase

Genes in the diagram:
GNAQ, PLCB1, PPP1CB

Compounds and other labels in the diagram:
Calcium; diacylglycerol; Ebastine; Histamine; Inhibition; Inositol 1,4,5-trisphosphate; Magnesium; Manganese; Phosphatidylinositol 4,5-bisphosphate; Protein

References:
PMID 29126136, PMID 17139284, PMID 17016423, PMID 26499181, PMID 6385987, PMID 7925473, PMID 12508121, PMID 3417683, PMID 3357795, PMID 2789520, PMID 11118617, PMID 10760467, PMID 9628581, PMID 10198165, PMID 8575746

Pathway: Ebastine H1 Antihistamine Smooth Muscle Relaxation Action Pathway (SMP0174916, PW176602)